Pathway figure: Major metabolic pathways for the formation of fumarate in E
Paper: Engineering the transmission efficiency of the noncyclic glyoxylate pathway for fumarate production in Escherichia coli. Xiulai Chen, et al. Biotechnol Biofuels. 2020;13:132. PMC7379832, F1
Possible Homo sapiens genes, matched automatically to the figure's text: PAEP, LDHA, PTCRA, CS, NF2, SDHB

Caption: Major metabolic pathways for the formation of fumarate in E. coli. PEP: phosphoenolpyruvate; ldhA: lactate dehydrogenase; pflB: pyruvate formate lyase; poxB: pyruvate oxidase; pta: phosphotransacetylase; ackA: acetate kinase A; PYC: pyruvate carboxylase; CS: citrate synthase; ACN: aconitase; ICL: isocitrate lyase, SDH: succinate dehydrogenase; fumABC: fumarase; frdBC: fumarate reductase; dcuBC: the C4-dicarboxylate transporter
